# SO1703 regulon

Organism: Shewanella putrefaciens CN-32
Source: RegPrecise 3
Regulator type: Transcription factor
Regulation mode: repressor
Size: 4 genes in 1 operons
Method: comparative genomics reconstruction; positions are relative to the first gene's start codon

Regulated operons:
- SO1703-SO1705-SO1706-SO1707. Site: TATTCATCAGTAGATGAATT at -35 (score 6.5). Genes: SO1703 (Sputcn32_1419): Transcriptional regulator, TetR family; SO1705 (Sputcn32_1420): hypothetical HlyD family secretion protein; SO1706 (Sputcn32_1421): ABC-type multidrug transport system, ATPase component; SO1707 (Sputcn32_1422): ABC transporter, permease protein, putative.

Biological process: Multidrug resistance
Regulator family: TetR
Regulator locus tag: Sputcn32_1419
Regulog: SO1703 - Shewanellaceae
